Organism: Homo sapiens

Receptors in cell-cell communication lists:
- ADGRB3 (Adhesion G protein-coupled receptor B3): listed by CellChatDB v2, CellPhoneDB v5, ConnectomeDB2025, ICELLNET v2, OmniPath ligrecextra; ADGRB signalling; cell-cell contact; Signaling by Complement; ligand-receptor; Adhesion GPCR; inferred from the human pair; PMID 31462748, 21262840, 28968187, 33337553

Ligand: C1QL3
Protein name: Complement C1q-like protein 3